(GlcNAc)2(Man)2(PP-Dol)1 (cpd21501) in ModelSEED biochemistry

KEGG G00004

Formed in:
- GDP-mannose + (GlcNAc)2(Man)1(PP-Dol)1 <=> GDP + (GlcNAc)2(Man)2(PP-Dol)1 (rxn31488)
Consumed in:
- GDP-mannose + (GlcNAc)2(Man)2(PP-Dol)1 <=> GDP + (GlcNAc)2(Man)3(PP-Dol)1 (rxn39666)